NBN: innate immunity interactions
Curated in InnateDB. Organism: Homo sapiens.

- NBN interacts with ATM (phosphorylation reaction; ATM as enzyme). in-gel kinase assay, PMID 10608806